MNXR189215: R08759

Reaction: (25R)-5beta-cholestane-3alpha,7alpha,12alpha,26-tetrol = (25R)-3alpha,7alpha,12alpha-trihydroxy-5beta-cholestan-26-al
Not balanced or not checked.
Compounds:
- (25R)-5beta-cholestane-3alpha,7alpha,12alpha,26-tetrol (MNXM1104088; chebi:48939), C27H48O4, charge 0, SMILES C[C@@H](CO)CCC[C@@H](C)[C@H]1CC[C@H]2[C@@H]3[C@H](O)C[C@@H]4C[C@H](O)CC[C@]4(C)[C@H]3C[C@H](O)[C@]12C
- (25R)-3alpha,7alpha,12alpha-trihydroxy-5beta-cholestan-26-al (MNXM730282; chebi:48940), C27H46O4, charge 0, SMILES C[C@H](CCC[C@@H](C)C=O)[C@H]1CC[C@H]2[C@@H]3[C@H](O)C[C@@H]4C[C@H](O)CC[C@]4(C)[C@H]3C[C@H](O)[C@]12C
EC numbers: 1.14.13.15 (Transferred entry: 1.14.15.15); 1.14.15.15 (cholestanetriol 26-monooxygenase)

The same reaction in each source database:
- KEGG R08759: 3alpha,7alpha,12alpha,26-Tetrahydroxy-5beta-cholestane <=> 3alpha,7alpha,12alpha-Trihydroxy-5beta-cholestan-26-al
- ModelSEED rxn15778 (R08759): 5beta-Cholestane-3alpha,7alpha,12alpha,26-tetrol = 2 H+ + 3alpha,7alpha,12alpha-Trihydroxy-5beta-cholestan-26-al
